Neurohormonal Regulation of IKs in Heart Failure: Implications for Ventricular Arrhythmogenesis and Sudden Cardiac Death
Neurohormonal Regulation of IKs in Heart Failure: Implications for Ventricular Arrhythmogenesis and Sudden Cardiac Death. Tyler Shugg, et al. J Am Heart Assoc. 2020 Sep 15;9(18):e016900. PMC7726975, Figure 2

Schematic diagrams show putative pathways involved in (left) activation of PKC downstream of acute activation of both AT1 and α1‐AR receptors, (center) activation of δCaMKII downstream of sustained activation of both AT1 and β‐AR activation, and (right) activation of AT1 receptors downstream of sustained MR receptor activation. AC indicates adenylyl cyclase; ACE, angiotensin‐converting enzyme; Aldo, aldosterone; Ang I, angiotensin I; Ang II, angiotensin II; AT1, angiotensin II type 1 receptor; ATP, adenosine triphosphate; Ca2+, calcium; cAMP, cyclic adenosine monophosphate; DAG, diacylglycerol; Epac, exchange protein directly activated by cAMP; Gq, Gq protein alpha subunit; Gs, Gs protein alpha subunit; IP3, inositol triphosphate; JAK‐STAT, Janus kinase‐signal transducer and activator of transcription proteins pathway; MR, mineralcorticoid receptor; NE, norepinephrine; NOX2, NADPH oxidase 2; P, phosphorylation; PIP2, phosphatidylinositol 4,5‐bisphosphate; PKC, protein kinase C; PKC‐ε, epsilon isoform of protein kinase C; PLC, phospholipase C; PLC‐ε, epsilon isoform of phospholipase C; S, serine; SR, sarcoplasmic reticulum; α1‐AR, alpha‐1 adrenergic receptor; and β‐AR, beta‐adrenergic receptor; and δCaMKII, delta isoform of calcium/calmodulin‐dependent protein kinase II.
